Organism: Bacillus cereus (strain G9842)

Sub-pathway: 5-amino-1-(5-phospho-D-ribosyl)imidazole from N(2)-formyl-N(1)-(5-phospho-D-ribosyl)glycinamide
Step 1 of 2: Phosphoribosylformylglycinamidine synthase subunit PurL, gene purL (BCG9842_B4980), UniProt B7IUV3, EC 6.3.5.3
  N(2)-formyl-N(1)-(5-phospho-beta-D-ribosyl)glycinamide + L-glutamine + ATP + H2O = 2-formamido-N(1)-(5-O-phospho-beta-D-ribosyl)acetamidine + L-glutamate + ADP + phosphate + H(+) [RHEA:17129]
  Location: Cytoplasm
  Evidence for the pathway: by sequence model
Step 1 of 2: Phosphoribosylformylglycinamidine synthase subunit PurQ, gene purQ (BCG9842_B4981), UniProt B7IUV2, EC 6.3.5.3, 3.5.1.2
  N(2)-formyl-N(1)-(5-phospho-beta-D-ribosyl)glycinamide + L-glutamine + ATP + H2O = 2-formamido-N(1)-(5-O-phospho-beta-D-ribosyl)acetamidine + L-glutamate + ADP + phosphate + H(+) [RHEA:17129]
  L-glutamine + H2O = L-glutamate + NH4(+) [RHEA:15889]
  Location: Cytoplasm
  Evidence for the pathway: by sequence model
Step 2 of 2: Phosphoribosylformylglycinamidine cyclo-ligase, gene purM (BCG9842_B4978), UniProt B7IUV5, EC 6.3.3.1
  2-formamido-N(1)-(5-O-phospho-beta-D-ribosyl)acetamidine + ATP = 5-amino-1-(5-phospho-beta-D-ribosyl)imidazole + ADP + phosphate + H(+) [RHEA:23032]
  Location: Cytoplasm
  Evidence for the pathway: by sequence model

Sub-pathway: 5-amino-1-(5-phospho-D-ribosyl)imidazole-4-carboxamide from 5-amino-1-(5-phospho-D-ribosyl)imidazole-4-carboxylate
Step 1 of 2: Phosphoribosylaminoimidazole-succinocarboxamide synthase, gene purC (BCG9842_B4983), UniProt B7IUV0, EC 6.3.2.6
  5-amino-1-(5-phospho-D-ribosyl)imidazole-4-carboxylate + L-aspartate + ATP = (2S)-2-[5-amino-1-(5-phospho-beta-D-ribosyl)imidazole-4-carboxamido]succinate + ADP + phosphate + 2 H(+) [RHEA:22628]
  Evidence for the pathway: by sequence model

Sub-pathway: 5-formamido-1-(5-phospho-D-ribosyl)imidazole-4-carboxamide from 5-amino-1-(5-phospho-D-ribosyl)imidazole-4-carboxamide (10-formyl THF route)
Step 1 of 1: Bifunctional purine biosynthesis protein PurH, gene purH (BCG9842_B4976), UniProt B7IUV7, EC 2.1.2.3, 3.5.4.10
  (6R)-10-formyltetrahydrofolate + 5-amino-1-(5-phospho-beta-D-ribosyl)imidazole-4-carboxamide = 5-formamido-1-(5-phospho-D-ribosyl)imidazole-4-carboxamide + (6S)-5,6,7,8-tetrahydrofolate [RHEA:22192]
  IMP + H2O = 5-formamido-1-(5-phospho-D-ribosyl)imidazole-4-carboxamide [RHEA:18445]
  Evidence for the pathway: by sequence model

Sub-pathway: IMP from 5-formamido-1-(5-phospho-D-ribosyl)imidazole-4-carboxamide
Step 1 of 1: Bifunctional purine biosynthesis protein PurH, gene purH (BCG9842_B4976), UniProt B7IUV7, EC 2.1.2.3, 3.5.4.10
  (6R)-10-formyltetrahydrofolate + 5-amino-1-(5-phospho-beta-D-ribosyl)imidazole-4-carboxamide = 5-formamido-1-(5-phospho-D-ribosyl)imidazole-4-carboxamide + (6S)-5,6,7,8-tetrahydrofolate [RHEA:22192]
  IMP + H2O = 5-formamido-1-(5-phospho-D-ribosyl)imidazole-4-carboxamide [RHEA:18445]
  Evidence for the pathway: by sequence model

Pathway: IMP biosynthesis via de novo pathway (purine metabolism) in Bacillus cereus (strain G9842).
